SynGO synapse annotation of ATP2B3
Organism: Homo sapiens
Type: Gene Ontology causal activity model
Rationale: The primary PMID shows regulation of human PMCA3 activity, the inference shows the occurence of PMCA3 at the membrane of presynaptic terminals. rule: NAS_MFCC-BP rationale: Protein has 'calcium-transporting ATPase activity (GO:0005388)' and is localized in the presynaptic membrane (show with high-resolution technique). The inference to term 'ATPase-coupled calcium ion transmembrane transporter activity involved in regulation of presynaptic cytosolic calcium levels (GO:1905056)' is trivial and non-controversial. Pinf_CC: [Q64568] SynGO ID 87 (PMID:17183553, EM). Experimental description: HeLa cells were cultured in Dulbecco's-modified Eagle's Medium. p. 551

Annotated activities:
1. P-type calcium transporter activity involved in regulation of presynaptic cytosolic calcium ion concentration, enabled by ATP2B3 [PMID 18029012]
   occurs in: glutamatergic synapse (part of brain) [PMID 18029012]
2. P-type calcium transporter activity involved in regulation of presynaptic cytosolic calcium ion concentration, enabled by ATP2B3 [PMID 18029012]
   occurs in: GABA-ergic synapse (part of brain) [PMID 18029012]

Gene products: ATP2B3